SEF1 regulon (part 4 of 5)
Candida albicans SC5314, YEASTRACT+

Systematic name: CR_02190C_A
Product: Sef1p
Targets: 5720 genes: 47 with DNA binding evidence, 5720 with expression evidence, 47 with both
Sign: positive means that the factor raises the gene's expression

C2_04830W_A, C2_04870C_A, C2_04990W_A, C2_05020W_A, C2_05170W_A, C2_05220C_A, C2_05270W_A, C2_05300C_A, C2_05330C_A, C2_05350C_A, C2_05410W_A, C2_05480C_A, C2_05490W_A, C2_05520W_A, C2_05530C_A, SNP1, C2_05570C_A, C2_05580W_A, C2_05640W_A, C2_05710C_A, OSH4, C2_05750W_A, C2_05760C_A, C2_05840W_A, C2_05860C_A,
C2_06030W_A, C2_06080C_A, C2_06090W_A, C2_06160W_A, C2_06200C_A, C2_06230W_A, C2_06440C_A, C2_06480W_A, SKY2, C2_06650C_A, C2_06760C_A, C2_06780C_A, C2_06790W_A, C2_06850W_A, C2_06920C_A, C2_07000W_A, C2_07010W_A, C2_07020C_A, C2_07040W_A, SNF12, C2_07110C_A, C2_07200W_A, C2_07370W_A, NAM8, C2_07610C_A,
C2_07630C_A, C2_07740W_A, C2_07800W_A, C2_07860W_A, C2_08030W_A, C2_08160C_A, C2_08170W_A, C2_08180C_A, C2_08200W_A, YCK22, C2_08320C_A, C2_08330W_A, C2_08450W_A, C2_08460C_A, C2_08580W_A, C2_08660C_A, C2_08720W_A, C2_08840W_A, RPN12, C2_08990C_A, C2_09000C_A, C2_09070C_A, C2_09100C_A, C2_09110C_A, C2_09160W_A,
C2_09280C_A, C2_09310C_A, PPR11, RHA1, C2_09620W_A, C2_09650W_A, C2_09660W_A, COE1, C2_09820W_A, C2_09870W_A, C2_09930W_A, C2_09970C_A, PPR7, C2_10120W_A, C2_10170C_A, MET32, C2_10470C_A, C2_10700C_A, C2_10740C_A, ORC2, C2_10790C_A, C2_10810W_A, C2_10820C_A, C2_10850C_A, C2_10860C_A,
C2_10870W_A, C3_00100W_A, C3_00130C_A, C3_00170C_A, C3_00300W_A, C3_00340W_A, C3_00400C_A, C3_00420W_A, C3_00450C_A, C3_00500C_A, C3_00530C_A, C3_00570C_A, C3_00730W_A, C3_00790W_A, C3_00830C_A, C3_00840C_A, C3_00890C_A, C3_00910W_A, C3_00950C_A, C3_01020W_A, C3_01060W_A, C3_01130C_A, C3_01170W_A, C3_01230C_A, C3_01260C_A,
C3_01340W_A, C3_01420C_A, C3_01430W_A, C3_01510W_A, C3_01720C_A, C3_01790C_A, C3_01800C_A, C3_01900C_A, C3_01940C_A, C3_02020W_A, C3_02060W_A, C3_02070C_A, C3_02080W_A, C3_02120W_A, C3_02140C_A, C3_02180C_A, C3_02210C_A, C3_02260C_A, C3_02330C_A, C3_02350W_A, C3_02410C_A, PET111, STH1, C3_02630C_A, C3_02660W_A,
C3_02670W_A, C3_02690C_A, C3_02720W_A, C3_02760C_A, C3_02870C_A, WSS1, BET5, C3_03080W_A, C3_03110W_A, C3_03210W_A, C3_03260W_A, MSL5, C3_03380W_A, C3_03510C_A, C3_03560W_A, C3_03690W_A, C3_03740W_A, C3_03760W_A, C3_03820C_A, C3_03840C_A, C3_03930W_A, C3_03980C_A, C3_04230W_A, SNU13, C3_04510W_A,
C3_04540C_A, C3_04700W_A, C3_04720C_A, C3_04790W_A, C3_04840C_A, C3_04970C_A, C3_05010C_A, C3_05110W_A, C3_05120C_A, C3_05140C_A, C3_05150W_A, C3_05160C_A, C3_05280C_A, C3_05290C_A, C3_05300C_A, C3_05320W_A, C3_05330C_A, C3_05360C_A, C3_05380W_A, C3_05400C_A, C3_05410W_A, C3_05430W_A, C3_05460W_A, C3_05510W_A, C3_05550C_A,
C3_05660C_A, C3_05680W_A, C3_05790C_A, C3_05800W_A, C3_05820W_A, C3_05880C_A, C3_05940C_A, C3_05950W_A, HAL3, C3_06110C_A, C3_06240C_A, C3_06260C_A, C3_06370C_A, C3_06420C_A, C3_06520C_A, C3_06550C_A, C3_06560W_A, C3_06630W_A, C3_06700C_A, C3_06730W_A, C3_06740W_A, TAF12, C3_06940W_A, C3_06950W_A, C3_07030C_A,
C3_07070C_A, C3_07130W_A, C3_07140C_A, C3_07170C_A, C3_07290W_A, C3_07370W_A, C3_07400W_A, PRP19, C3_07540C_A, C3_07550C_A, C3_07630C_A, C3_07650C_A, HIR3, C3_07740W_A, C3_07760C_A, C3_07800C_A, C4_00030C_A, C4_00230W_A, C4_00260W_A, C4_00320C_A, C4_00330C_A, C4_00380W_A, C4_00460C_A, C4_00470C_A, C4_00610W_A,
C4_00770C_A, YPP1, C4_00810C_A, C4_00880W_A, C4_00950C_A, SMF11, C4_01020C_A, C4_01130C_A, C4_01230C_A, C4_01280C_A, C4_01290W_A, C4_01310W_A, C4_01420W_A, C4_01500W_A, C4_01560C_A, C4_01600C_A, C4_01630C_A, C4_01660W_A, C4_01720C_A, ATG11, C4_02090C_A, C4_02160C_A, C4_02260C_A, C4_02430W_A, PRE7,
C4_02620C_A, C4_02700W_A, C4_02780W_A, C4_02880C_A, MGM1, C4_03040W_A, C4_03050C_A, C4_03150W_A, C4_03170W_A, C4_03320W_A, CPD2, C4_03580W_A, C4_03680C_A, C4_03770W_A, C4_03920W_A, C4_04090C_A, C4_04180C_A, C4_04240C_A, C4_04390W_A, C4_04650W_A, C4_04760C_A, C4_04800W_A, C4_04860W_A, C4_04930C_A, C4_04970C_A,
C4_04990C_A, HUB1, C4_05160C_A, C4_05180C_A, PIS1, C4_05220C_A, C4_05230C_A, C4_05330C_A, C4_05440C_A, SEG1, C4_05630W_A, C4_05740C_A, C4_05820W_A, C4_05860W_A, C4_05900C_A, C4_06040W_A, C4_06090C_A, NUM11, C4_06170C_A, C4_06230C_A, C4_06370C_A, SYF1, C4_06420W_A, C4_06440C_A, CCJ1,
C4_06650W_A, C4_06670W_A, C4_06690C_A, C4_06710W_A, SEM1, C4_06940C_A, C4_06950W_A, MNN46, C4_07020C_A, C4_07060W_A, BRR2, C4_07130W_A, C4_07220C_A, C5_00100C_A, C5_00120W_A, C5_00160W_A, C5_00260W_A, C5_00310C_A, C5_00350C_A, C5_00380W_A, C5_00610C_A, C5_00760W_A, C5_00780C_A, C5_01050C_A, C5_01070C_A,
C5_01110W_A, PPR4, C5_01170W_A, C5_01260W_A, C5_01310W_A, C5_01420W_A, C5_01430C_A, C5_01530C_A, C5_01540W_A, C5_01560C_A, C5_01610W_A, C5_01710C_A, C5_01730W_A, RIB2, C5_02060W_A, C5_02070C_A, C5_02110W_A, C5_02210W_A, C5_02220C_A, C5_02480W_A, C5_02500C_A, C5_02510C_A, C5_02560C_A, C5_02580W_A, C5_02590C_A,
C5_02620C_A, SPT8, C5_02920W_A, SNU66, C5_03040W_A, RUT1, C5_03110C_A, C5_03120W_A, C5_03170C_A, C5_03260C_A, C5_03290C_A, C5_03300C_A, C5_03470C_A, C5_03530C_A, C5_03550W_A, C5_03670C_A, C5_03710C_A, C5_03800W_A, C5_03830C_A, C5_03920C_A, C5_03930C_A, C5_03940C_A, C5_03950W_A, C5_03960W_A, C5_03970W_A,
C5_04030W_A, CWC25, C5_04120C_A, C5_04170W_A, C5_04340W_A, C5_04390C_A, C5_04540C_A, CSU57, C5_04610W_A, C5_04620C_A, C5_04640C_A, C5_04710W_A, C5_04840C_A, C5_04900C_A, C5_04910W_A, C5_04920C_A, C5_04990W_A, C5_05060C_A, C5_05070W_A, C5_05140W_A, C5_05150C_A, C5_05250C_A, PSY4, RHT1, C6_00170C_A,
C6_00190W_A, C6_00240C_A, C6_00260W_A, C6_00270W_A, C6_00360C_A, C6_00490W_A, C6_00550W_A, C6_00660C_A, C6_00690W_A, C6_00730W_A, C6_00810C_A, C6_00900C_A, AEP1, C6_01020W_A, C6_01040C_A, C6_01050W_A, C6_01090C_A, C6_01210W_A, C6_01220C_A, C6_01330C_A, C6_01340C_A, C6_01360W_A, C6_01370W_A, C6_01450C_A, C6_01470W_A,
C6_01550C_A, C6_01560W_A, C6_01780C_A, C6_01850W_A, C6_01920C_A, C6_01980C_A, C6_02090C_A, C6_02150C_A, C6_02210W_A, C6_02230W_A, C6_02280W_A, C6_02310W_A, C6_02330W_A, C6_02350C_A, C6_02370C_A, C6_02430W_A, C6_02470W_A, C6_02480W_A, C6_02530C_A, C6_02620C_A, C6_02650C_A, C6_02660C_A, C6_02690C_A, C6_02720C_A, C6_02810C_A,
C6_02900C_A, C6_02970C_A, C6_03050C_A, C6_03070C_A, C6_03130W_A, C6_03150C_A, C6_03210C_A, C6_03220W_A, C6_03260W_A, C6_03290W_A, C6_03330C_A, C6_03380W_A, C6_03430C_A, C6_03440W_A, C6_03460W_A, C6_03520C_A, C6_03550C_A, C6_03600C_A, C6_03780C_A, C6_03800C_A, PHO80, C6_03990C_A, C6_04050W_A, C6_04060W_A, C6_04080W_A,
C6_04140C_A, C6_04190C_A, C6_04280W_A, C6_04290W_A, C6_04300W_A, C6_04400W_A, C6_04410C_A, C6_04440C_A, C6_04450W_A, C6_04530C_A, C6_04560W_A, C7_00070C_A, C7_00160C_A, C7_00190W_A, C7_00230W_A, C7_00250C_A, C7_00450C_A, CTR9, C7_00610C_A, C7_00790W_A, C7_00810W_A, C7_00830C_A, C7_00840C_A, C7_00850W_A, C7_00880C_A,
C7_00920C_A, C7_01030C_A, C7_01160C_A, C7_01210C_A, C7_01270C_A, C7_01320W_A, C7_01480W_A, COE2, C7_01660C_A, C7_01670W_A, C7_01680C_A, C7_01720W_A, C7_01740C_A, MCP1, C7_01910C_A, C7_01950W_A, C7_01990C_A, C7_02010C_A, C7_02090C_A, C7_02140W_A, C7_02160W_A, C7_02190W_A, C7_02350C_A, C7_02420C_A, C7_02430C_A,
C7_02460C_A, C7_02480W_A, LSM4, C7_02520W_A, C7_02530C_A, C7_02540W_A, C7_02610C_A, C7_02670W_A, DOA10, C7_02930C_A, C7_02960C_A, C7_03000C_A, C7_03040W_A, C7_03050W_A, C7_03280C_A, C7_03400C_A, C7_03480W_A, C7_03550C_A, C7_03560W_A, SDD3, C7_03620C_A, C7_03640C_A, C7_03680W_A, C7_03730C_A, C7_03760W_A,
C7_03820C_A, C7_03840W_A, C7_03850W_A, C7_03880C_A, C7_03890C_A, C7_04000W_A, C7_04090C_A, C7_04120W_A, C7_04140C_A, C7_04170W_A, C7_04200C_A, C7_04240C_A, C7_04260W_A, SYF2, CAN1, CAN3, CAP4, CAR2, CAS4, CAS5, CBF1, CBP1, CBR1, CCC2, CCN1,
CCR4, CCT2, CCT3, CCT6, CCT8, CDA2, CDC15, CDC27, CDC28, CDC39, CDC4, CDC42, CDC48, CDC5, CDC60, CDC68, CDC73, CDG1, CDH1, CDR1, CDR11, CDR2, CEF1, CEK1, CFL1,
CFL2, CFL4, CFL5, CGR1, CHK1, CHO2, CHR1, CHS4, CHT2, CIC1, CKA1, CKA2, CKB1, CKB2, CLA4, CLB2, CLN3, CMK2, CMP1, CNB1, CNH1, COI1, COQ5, COX11, CPA1,
CPA2, CPH2, CPP1, CRM1, CRZ2, CR_00040C_A, CR_00060C_A, NGS1, CR_00220W_A, CR_00310C_A, CR_00370W_A, CR_00430C_A, CR_00450C_A, CR_00460C_A, CR_00470W_A, CR_00570W_A, CR_00600C_A, VHR1, CR_00880W_A, CR_00910W_A, CAB3, PRP40, CR_01100C_A, TAF10, CR_01260W_A,
CR_01280C_A, CR_01300W_A, CR_01320C_A, CR_01350C_A, CR_01420W_A, CR_01710W_A, CR_01720W_A, CR_01770C_A, CR_01790C_A, CR_01820W_A, CR_01950W_A, CR_02120C_A, FRK1, CR_02260C_A, CR_02270C_A, CR_02380C_A, CR_02390W_A, CR_02410W_A, CR_02420W_A, CR_02430C_A, CR_02440W_A, CR_02460W_A, CR_02500W_A, CR_02510W_A, CR_02590C_A,
CR_02610C_A, CR_02680W_A, CR_02880W_A, CR_02890C_A, ATG13, MRP21, CR_02970C_A, CR_03160W_A, CR_03200C_A, CR_03220C_A, CR_03230W_A, VHT1, CR_03350C_A, CR_03400W_A, CR_03410W_A, CR_03460W_A, CR_03470W_A, CR_03560W_A, CR_03700C_A, CR_03780C_A, TAF12L, CR_03930C_A, CR_03940W_A, CR_03950W_A, CR_03980W_A,
CR_04110W_A, CR_04140W_A, CR_04150W_A, CR_04170W_A, ARP5, CR_04450C_A, CR_04580W_A, CR_04710W_A, INO80, CR_04730W_A, CR_04750W_A, CR_04760C_A, CR_04830C_A, CR_04860C_A, CR_04880W_A, CR_04920W_A, CR_04940W_A, CR_05010W_A, CR_05150W_A, CR_05550C_A, CR_05640C_A, CR_05770W_A, CR_05880W_A, CR_05910W_A, CR_05970C_A,
CR_05980W_A, CR_06020W_A, CR_06060W_A, CR_06090W_A, CR_06140W_A, CR_06230W_A, CR_06250W_A, CR_06320C_A, CR_06380C_A, CR_06430W_A, CR_06510W_A, CR_06520C_A, CR_06620W_A, ICE2, CR_06680C_A, CR_06690C_A, CR_06790C_A, CR_06820W_A, CR_06840W_A, CR_06850C_A, CR_06920W_A, CR_06970C_A, CR_06980W_A, CR_07030C_A, CR_07080W_A,
CR_07120C_A, CR_07220C_A, CR_07230W_A, CR_07250C_A, CR_07340C_A, CR_07570W_A, FUN30, CR_07640C_A, CR_07660C_A, CR_07670W_A, DBP6, CR_07760W_A, CR_07840C_A, CR_07850W_A, CR_07870W_A, CR_07910C_A, CR_07920W_A, CR_07940W_A, CR_08110W_A, CR_08130W_A, CR_08300C_A, CR_08350W_A, CR_08410W_A, CR_08440W_A, CR_08470W_A,
CR_08480C_A, CR_08500W_A, CR_08580C_A, CR_08590W_A, CR_08620C_A, CR_08640C_A, CR_08680C_A, CR_08720W_A, CR_08900C_A, CR_08920W_A, CR_08930C_A, CR_08940W_A, CR_09040W_A, CR_09100C_A, CR_09140C_A, CR_09150W_A, CR_09190C_A, CR_09310W_A, CR_09410W_A, CR_09460C_A, CR_09510C_A, STU2, CR_09560C_A, CR_09610C_A, CR_09640C_A,
CR_09660W_A, CR_09670C_A, CR_09700W_A, CR_09740W_A, CR_09750C_A, CR_09800C_A, CR_09840C_A, CR_09990W_A, CR_10140W_A, CR_10260W_A, CR_10390W_A, CR_10410C_A, CR_10420W_A, CR_10470C_A, CR_10610C_A, CR_10630W_A, CR_10730C_A, CR_10810C_A, CSA1, CSA2, CSH3, CSI2, CSR1, CST20, CTA1,
CTA3, CTA7, CTA8, CTA9, CTF1, CTN3, CTP1, CTR1, CUP2, CUP9, CYB5, CYK3, CYM1, CYT1, DAD4, DAG7, DAK2, DAL4, DAL81, DAP2, DBP2, DBP3, DBP5, DBP7, DBP8,
DCK1, DCK2, DCW1, DDC1, DED1, DED81, DEF1, DFI1, DIE2, DIM1, DIP2, DIT1, DIT2, DLD1, DLD2, DNM1, DOA4, DOT1, DOT6, DRS1, DSE1, DUR1,2, DUR7, DUS4, EAF3,
EAF7, EAP1, ECE1, ECI1, ECM1, ECM22, ECM29, ECM3, ECM39, ECM42, EFG1, EGD1, ELF1, EMC9, ENA2, ENA21, ENG1, ENP1, ENP2, ERF1, ERG7, ERP5, ESS1, EXO1, EXO84,
FAA2, FAA4, FAL1, FAT1, FCR3, FCY21, FCY24, FDH1, FDH3, FEN1, FET31, FET34, FET99, FGR10, FGR13, FGR14, FGR16, FGR27, FGR28, FGR34, FGR43, FGR47, FGR50, FGR6-1, FGR6-3,
FGR6-4, FHL1, FLC3, FLO8, FMO2, FMT1, FOX2, FOX3, FRE10, FRE30, FRP1, FRP5, FRS2, FTH2, FTR1, FUN12, FUR4, FZO1, GAC2, GAP2, GAP4, GAT1, GBP2, GCD2, GCD6,
GCN20, GCN4, GCR3, GCV1, GCV2, GDH3, GDS1, GEA2, GIM5, GIN4, GIS2, GLC7, GLE1, GLN3, GLN4, GPI1, GPR1, GPT1, GPX1, GPX2, GRF10, GRR1, GRS1, GSG1, GSL1,
GTT12, GYP2, GYP8, GZF3, HAL9, HAP2, HAP3, HAP43, HAS1, HBR3, HCA4, HCM1, HCR1, HEM2, HEM3, HEX1, HEX3, HGH1, HGT14, HGT19, HGT5, HHO1, HHT21, HIR1, HIS7,
HLJ1, HMX1, HOG1, HOM2, HPD1, HRR25, HRT1, HSL1, HSP12, HSP30, HSP31, HST1, HST2, HST3, HST7, HYR3, HYR4, IAH1, IDH2, IFF3, IFF5, IFF6, IFF9, IFG3, IFH1,
IFK2, IFM1, IFR1, IFR2, IML1, IMP4, INO1, INO2, INO4, INP51, IPK1, IPT1, IQG1, IRA2, IRE1, IRR1, JAB1, JEN2, JIP5, KAR5, KCS1, KEL1, KEM1, KIP1, KIP2,
KIS2, KRE1, KRE30, KRR1, KTI11, KTR2, LAG1, LAP3, LAS1, LCB2, LEM3, LHP1, LIG1, LMO1, LPI9, LRG1, LRO1, LTE1, LTV1, LYP1, LYS14, LYS142, LYS143, LYS144, LYS21,
MAC1, MAD2, MAK21, MAL2, MAM33, MAS1, MCD4, MCM1, MDJ1, MDL2, MDM10, MED14, MED15, MED17, MED22, MED5, MED8, MEF2, MEP1, MEP2, MES1, MET10, MEX67, MFG1, MIH1,
MIT1, MKK2, MLH3, MLP1, MLT1, MMS21, MNN10, MNN12, MNN13, MNN2, MNN22, MNN23, MNN26, MNN4, MNR2, MNS1, MNT1, MNT2, MON2, MP65, MPP10, C5_01700W_A, MPT5, MRP20, MRPL10,
MRPL19, MRPL27, MRR1, MRR2, MRS2, MRS4, MRT4, MSB2, MSH3, MSM1, MSN4, MSO1, MSS116, MSS51, MSU1, MSW1, MTG2, MTLA1, MTO1, MUB1, MUP1, MVB12, MYO1, NAB3, NAM2,
NAM7, NAN1, NBP2, NCE103, NCS2, NDT80, NGG1, NHP2, NIF3, NIP1, NMA111, NOC2, NOC4, NOG1, NOG2, NOP1, NOP13, NOP14, NOP15, NOP4, NOP8, NOT3, NOT4, NOT5, NPL4,
NPR2, NRP1, NTG1, NTH1, NUO1, NUO2, NUP60, OFD1, OLE2, OPI1, OPY2, ORC1, ORC3, OSH3, OXR1, PAN3, PAP1, PBP2, PDK2, PEA2, PEP7, PET100, PEX19, PEX22, PFK26,
PGA14, PGA22, PGA33, PGA43, PGA49, PGA53, PGA56, PGA7, PHA2, PHB2, PHM7, PHO114, PHO23, PHO86, PHO87, PHO88, PHO91, PHR1, PIF1, PIL1, PIM1, PKC1, PKH2, PLB2, PLB5,
PLC1, PMC1, PMT5, PMT6, PNC1, PNG2, POL1, POL5, POP3, POP4, POX1, POX1-3, PPG1, PPH21, PPH3, PPT2, PR26, PRB1, PRE10, PRE2, PRE3, PRE6, PRE9, PRK1, PRO3,
PRP3, PRP42, PRR2, PRS, PRS1, PSP1, PST1, PSY2, PTC2, PTH1, PTH2, PTP1, PTP3, PTR3, PUF3, PUS4, PUS7, PUT2, PUT3, PUT4, PWP1, PZF1, QCR2, QCR9, RAC1,
RAD14, RAD16, RAD2, RAD23, RAD3, RAD32, RAD53, RAD6, RAD9, RAM2, RAS1, RAT1, RAX1, RAX2, RBD1, RBE1, RBF1, RBR1, RBR2, RBT4, RBT5, RCK2, RCY1, REI1, RER2,
REX3, RFG1, RGD1, RGS2, RHD1, RHD3, RHO1, RHO3, RIA1, RIB1, RIB3, RIM13, RIM15, RIM2, RIO2, RIT1, RIX7, RLI1, RLM1, RLP24, RME1, RMP1, RMT2, RNH1, RNR3,
ROA1, ROM2, RPA190, RPA34, RPB11, RPB4, RPB8, RPC10, RPC11, RPC31, RPC53, RPF2, RPG1A, RPL10, RPL10A, RPL11, RPL12, RPL13, RPL14, RPL15A, RPL16A, RPL17B, RPL19A, RPL2, RPL20B,
RPL21A, RPL23A, RPL24A, RPL25, RPL27A, RPL28, RPL29, RPL3, RPL30, RPL32, RPL35, RPL37B, RPL38, RPL39, RPL40B, RPL42, RPL43A, RPL5, RPL6, RPL7, RPL82, RPL8B, RPL9B, RPM2, RPN1,
RPN10, RPN2, RPN4, RPN6, RPN7, RPO21, RPO26, RPO41, RPP0, RPP1A, RPP1B, RPP2A, RPP2B, RPR2, RPS1, RPS10, RPS12, RPS13, RPS14B, RPS15, RPS16A, RPS17B, RPS18, RPS19A, RPS20,
RPS21, RPS21B, RPS22A, RPS23A, RPS24, RPS25B, RPS26A, RPS27, RPS27A, RPS28B, RPS3, RPS30, RPS42, RPS4A, RPS5, RPS6A, RPS7A, RPS9B, RPT1, RPT2, RPT5, RPT6, RRN11, RRP15, RRP6,
RRP8, RRP9, RSR1, RTA3, RTF1, RTT101, SAC3, SAL6, SAM37, SAM4, SAM51, SAP1, SAP10, SAP98, SAP99, SAR1, SAS10, SAS3, SCH9, SCT1, SDA1, SEC10, SEC14, SEC18, SEC2,
SEC27, SEC3, SEC5, SEC62, SEC72, SEC8, SEF1, SEF2, SEO1, SET1, SET2, SFH5, SFI1, SFL1, SFP1, SFT2, SGA1, SGD1, SGE1, SGO1, SGT2, SHE3, SHE9, SHM1, SHP1,
SIM1, SIN3, SIT1, SIT4, SIZ1, SKI3, SKN2, SKN7, SKO1, SLA1, SLC1, SLF1, SLN1, SLU7, SMC6, SMD3, SMF12, SMI1B, SMM1, SNF1, SNF2, SNF7, SNM1, SNQ2, SNT1,
SNU114, SNX4, SOD4, SOF1, SOG2, SOK1, SOU1, SOU2, SPA2, SPB1, SPB4, SPC34, SPE1, SPF1, SPO7, SPO72, SPO75, SPP1, SPR28, SPS20, SPT14, SPT20, SPT23, SPT5, SPT6,
SPT7, SRP101, SRP40, SRP54, SRR1, SRT1, SSD1, SSF1, SSH1, SSK2, SSN6, SSR1, SST2, SSU1, SSU72, SSU81, SSY1, STB5, STE2, STE23, STE50, STR2, STT4, SUB2, SUI2,
SUI3, SUN41, SUR2, SUT1, SUV3, SVF1, SWC4, SWI4, SWR1, SYG1, TAC1, TAF14, TAF145, TAF19, TAF60, TAZ1, TBP1, TCC1, TCP1, TEA1, TFB3, TFP1, THI13, TIF, TIF3,
TIF35, TIF4631, TIF5, TIM44, TIM50, TIM54, TLG2, TOA2, TOM1, TOM20, TOM6, TOM70, TOP1, TRA1, TRK1, TRP1, TRP3, TRP99, TRY2, TRY3, TRY4, TSC2, TSR1, TUF1, TYS1,
UBI3, UBP1, UBP13, UBR1, UGA11, UGA33, UGA4, UME1, URA2, URE2, UTP13, UTP18, UTP20, UTP22, UTP4, UTP5, UTP8, UTP9, VAM3, VAN1, VAS1, VCX1, VMA10, VMA11, VMA4,
VMA5, VMA8, VPH2, VPS15, VPS16, VPS2, VPS20, VPS34, VPS36, VPS4, VPS41, VPS53, VRG4, WHI3, WOR4, WRS1, WSC4, XUT1, YAF9, YAK1, YBN5, YCK2, YKE2, YKT6, YML6,
YOR1, YOX1, YPT31, YPT7, YPT72, YST1, YTA6, YWP1, ZCF1, ZCF10, ZCF11, ZCF14, ZCF18, ZCF2, ZCF20, ZCF27, ZCF28, ZCF30, ZCF35, ZCF4, ZCF5, ZCF6, ZCF7, ZCF9, ZDS1,
ZFU2, ZNC1, C1_13530W_A

RNA-seq analysis - WT vs TF Deletion (indirect evidence; PMID 40183578). Strain SN250. Condition: Fe-replete: Fe-depleted yeast nitrogen base (YNB) medium + 1.0 uM or 5 uM FeCl3 (as indicated per experiment); cells seeded at OD600 = 0.001; grown 48 h at 30 degrees C, 200 RPM (12-13 doublings). Genes positively regulated (866):
AAT1, AAT21, ABG1, ADAEC, ADE2, ADE4, ADE5,7, ADE6, ADE8, VIP1, AGC1, AGE2, AGP2, ALG7, ALR1, ALS2, ALS5, ALS6, ANB1, APN2, ARC1, ARG5,6, ARO2, ARP8, ARP9,
ARX1, ATM1, AUR1, BAS1, BCR1, BEM2, BFR1, BMS1, BNI4, BRF1, BRG1, BUD14, BUD16, BUD21, BUD22, BUD23, BUR2, C1_00090W_A, C1_00160C_A, C1_00530C_A, C1_00540C_A, C1_01150C_A, C1_01160C_A, C1_01510W_A, C1_01710W_A,
C1_02370C_A, C1_02450C_A, C1_02720W_A, RSC2, C1_02850W_A, C1_02960C_A, C1_03040W_A, C1_03260W_A, C1_03790C_A, C1_03830C_A, C1_04040C_A, C1_04350C_A, C1_04710C_A, C1_04840C_A, C1_05280W_A, C1_05360C_A, C1_05610W_A, C1_05630C_A, RSC9, C1_06320W_A, C1_06350W_A, C1_06670W_A, C1_06800W_A, C1_06820W_A, C1_07090C_A,
C1_07130C_A, C1_07340W_A, C1_07790C_A, C1_07950C_A, C1_08110W_A, C1_08730W_A, C1_09040C_A, C1_09320C_A, C1_09330W_A, C1_09430W_A, C1_09540W_A, C1_09710C_A, C1_09740C_A, C1_09840C_A, C1_10200C_A, C1_10350C_A, C1_10440W_A, C1_10620W_A, C1_10880W_A, C1_10950C_A, C1_10970W_A, C1_11000C_A, C1_11160C_A, C1_11720W_A, C1_11740W_A,
C1_11770C_A, C1_11900C_A, POM1, C1_12350W_A, C1_12370W_A, C1_12430W_A, C1_12570C_A, C1_12680W_A, C1_12820C_A, C1_13330C_A, C1_13560W_A, C1_13720W_A, C1_13820C_A, SMF13, C1_14080W_A, RSC8, C1_14250C_A, C1_14320C_A, C1_14330W_A, AEP3, C1_14550C_A, C2_00110W_A, C2_00410C_A, RSC58, C2_00690W_A,
C2_00790C_A, RSC4, C2_01050W_A, C2_01060C_A, C2_01070W_A, C2_01220W_A, NRI1, ENT2, C2_01420C_A, C2_01820C_A, C2_02120W_A, VAM6, C2_02500W_A, C2_02540W_A, SDH8, C2_02630W_A, C2_02710C_A, C2_02720W_A, C2_02820C_A, C2_03000C_A, C2_03360W_A, C2_03490C_A, C2_03570C_A, C2_03830W_A, C2_04080W_A,
C2_04120C_A, C2_04130W_A, RIM111, CWR1, TIF33, C2_04490W_A, C2_04520C_A, C2_04570W_A, C2_04730W_A, C2_04780W_A, C2_04870C_A, C2_05020W_A, C2_05160C_A, C2_05220C_A, C2_05270W_A, C2_05300C_A, C2_05330C_A, C2_05530C_A, C2_05580W_A, C2_05750W_A, C2_05800C_A, C2_05810W_A, C2_05840W_A, C2_05860C_A, C2_06090W_A,
C2_06120C_A, C2_06230W_A, C2_06320W_A, C2_06440C_A, C2_06480W_A, C2_06530W_A, C2_06660W_A, C2_06740W_A, C2_06850W_A, C2_07000W_A, C2_07040W_A, SNF12, C2_07110C_A, C2_07680W_A, C2_07910C_A, C2_08180C_A, YCK22, C2_08320C_A, C2_08450W_A, C2_08840W_A, C2_08990C_A, C2_09310C_A, C2_09420W_A, RHA1, C2_09500W_A,
C2_09660W_A, C2_09690C_A, C2_09870W_A, PPR7, MIG2, C2_10810W_A, C2_10820C_A, C3_00420W_A, C3_00470W_A, C3_00840C_A, C3_00890C_A, C3_01020W_A, C3_01190C_A, C3_01430W_A, C3_01520C_A, C3_01560W_A, C3_01690W_A, C3_02020W_A, C3_02040C_A, C3_02180C_A, C3_02350W_A, STH1, C3_03070W_A, C3_03080W_A, C3_03100C_A,
C3_03200C_A, MSL5, C3_04260W_A, C3_04370C_A, SNU13, C3_04510W_A, C3_04690C_A, C3_04700W_A, C3_05140C_A, C3_05160C_A, C3_05250C_A, C3_05320W_A, C3_05440C_A, C3_05800W_A, C3_05860C_A, C3_06110C_A, C3_06150W_A, C3_06370C_A, C3_06420C_A, C3_06440W_A, C3_06520C_A, C3_06560W_A, C3_06630W_A, C3_06760W_A, TAF12,
C3_06970W_A, C3_07290W_A, C3_07400W_A, C3_07420W_A, C3_07550C_A, C3_07600W_A, C3_07650C_A, RAD4, C3_07690C_A, C3_07800C_A, C4_00050W_A, C4_00100C_A, C4_00460C_A, C4_00470C_A, C4_00640W_A, C4_00690C_A, C4_00740W_A, C4_01280C_A, C4_01500W_A, C4_01650C_A, C4_01660W_A, C4_01720C_A, C4_01730C_A, C4_02160C_A, C4_02260C_A,
C4_02740W_A, C4_02820W_A, C4_02850W_A, C4_03080W_A, C4_03150W_A, C4_03170W_A, C4_03190W_A, C4_03680C_A, C4_03740W_A, C4_03830W_A, C4_03850W_A, C4_03930C_A, C4_04440W_A, SAK1, C4_04500C_A, C4_04510W_A, C4_04520W_A, C4_04560C_A, C4_04650W_A, C4_04660C_A, C4_04760C_A, C4_04870C_A, C4_05010W_A, C4_05180C_A, C4_05230C_A,
C4_05330C_A, C4_05650W_A, C4_06170C_A, C4_06210C_A, SYF1, C4_06420W_A, C4_06680C_A, C4_06740C_A, C4_06770W_A, C4_06790W_A, RVB1, C4_06850C_A, C4_07060W_A, C4_07130W_A, C5_00030W_A, C5_00260W_A, C5_00280C_A, C5_00310C_A, C5_00610C_A, C5_00760W_A, C5_01260W_A, C5_01870W_A, RIB2, C5_02010C_A, C5_02070C_A,
C5_02280C_A, C5_02500C_A, C5_02510C_A, C5_02590C_A, C5_02620C_A, C5_02660C_A, SNU66, C5_03450W_A, C5_03510C_A, C5_03550W_A, C5_03920C_A, C5_04120C_A, C5_04290C_A, C5_04340W_A, CSU57, C5_04610W_A, C5_04900C_A, C5_04910W_A, C5_05000C_A, C5_05360C_A, C5_05440C_A, C6_00430C_A, C6_00770C_A, C6_00800C_A, C6_01040C_A,
C6_01550C_A, C6_01590W_A, C6_01890C_A, C6_01960W_A, C6_02150C_A, C6_02280W_A, C6_02290C_A, C6_02350C_A, C6_02380W_A, C6_02690C_A, C6_02900C_A, C6_03210C_A, C6_03220W_A, C6_03380W_A, C6_03460W_A, C6_04050W_A, C6_04060W_A, C6_04080W_A, C6_04140C_A, C6_04450W_A, C6_04510C_A, C6_04530C_A, C7_00160C_A, C7_00330C_A, C7_00780W_A,
C7_00830C_A, KEX1, C7_01030C_A, C7_01210C_A, C7_01490W_A, C7_01680C_A, C7_01910C_A, C7_02090C_A, C7_02100W_A, C7_02160W_A, C7_02340C_A, C7_02530C_A, C7_02660C_A, C7_03210W_A, C7_03270W_A, C7_03400C_A, C7_03560W_A, C7_03620C_A, C7_03850W_A, C7_03990C_A, C7_04090C_A, C7_04140C_A, C7_04200C_A, CAM1, CAS5,
CAT2, CCC2, CCN1, CCT7, CCW14, CDC14, CDC46, CDL1, CEF1, CEM1, CHT1, CIC1, CKA2, CLA4, COI1, COX1, CPA1, CPA2, CR_00010C_A, CR_00460C_A, CR_00570W_A, CR_00670C_A, CR_01020C_A, CR_01710W_A, CR_01780W_A,
CR_01950W_A, CR_02030C_A, FRK1, CR_02390W_A, CR_02420W_A, CR_02550C_A, CR_02890C_A, CR_03200C_A, CR_03360W_A, CR_03470W_A, CR_03840C_A, TAF12L, CR_03930C_A, CR_03940W_A, CR_03980W_A, CR_04110W_A, CR_04160C_A, CR_04170W_A, CR_04240C_A, CR_04300W_A, CR_04390C_A, CR_04450C_A, CR_04750W_A, CR_04920W_A, CR_05140W_A,
CR_05550C_A, CR_05560W_A, CR_06140W_A, CR_06320C_A, CR_06330C_A, CR_06680C_A, SPC97, CR_06840W_A, CR_06970C_A, CR_07030C_A, FUN30, CR_07660C_A, DBP6, CR_07940W_A, CR_08470W_A, CR_08500W_A, CR_08590W_A, CR_08640C_A, CR_08680C_A, CR_08940W_A, CR_09310W_A, STU2, CR_09740W_A, CR_09800C_A, CR_09830W_A,
PPP1, CR_10410C_A, CR_10420W_A, CR_10470C_A, CR_10750C_A, CSA1, CSI2, CST20, CTA7, CTA8, CTR1, CUP2, CUP9, CZF1, DAL81, DAP2, DBP2, DBP3, DBP7, DBP8, DCR1, DEM1, DHH1, DIM1, DIP2,
DOT1, DOT4, DOT6, DPB2, DPB4, DRG1, DRS1, DUS4, EAF3, ECM1, EDC3, EFT2, ELF1, ELP3, ENP1, ENP2, ERB1, ERF1, EXO1, FAL1, FET31, FET34, FET99, FGR13, FGR47,
FGR50, FHL1, FKH2, FLO8, FRE10, FRP1, FRS1, FRS2, FTR1, FUN12, GAR1, GCD11, GCD7, GCN20, GCV1, GDA1, GIN4, GLC7, GLE1, GLN3, GPD2, GUA1, GUK1, GUT1, GZF3,
HAP2, HAP3, HAP43, HAP5, HAS1, HBR3, HCA4, HEM1, HGH1, HGT13, HGT5, HMT1, HMX1, HPC2, HPT1, HSL1, HST3, HST7, HSX11, HTS1, HYM1, IAH1, IDH1, IDH2, IFF4,
IFH1, IMH3, IML1, IML2, IMP4, INT1, IPK1, ISW2, ISY1, KIC1, KRE30, KRE6, KRR1, KRS1, KTI11, KTI12, LAB5, LEA1, LHP1, LSC2, LTV1, LYS14, LYS2, MAC1, MAK16,
MAK21, MAK5, MCM3, MEC1, MED21, MED7, MEX67, MFG1, MIG1, MIS12, MNN13, MNN2, MNN9, MNR2, MNT2, MP65, MPP10, MRR2, MRS4, MRT4, MSO1, MSS11, MTG1, MTG2, MTR10,
MUP1, NAB3, NAN1, NCS2, NDT80, NEP1, NGG1, NHP2, NIP7, NMA111, NMD3, NOC2, NOC4, NOG1, NOG2, NOP1, NOP13, NOP14, NOP15, NOP4, NOP5, NOP6, NOT3, NOT5, NRP1,
NSA1, NTH1, NUP60, NUP84, OCA1, OFD1, PAP1, PBP2, PBS2, PDE1, PDE2, PDX1, PEA2, PEL1, PEP12, PES1, PEX12, PGA63, PGA7, PIF1, PIKA, PIN4, PKH2, PMA1, PMR1,
PMT5, POL1, POL32, POP2, POP3, POP4, PPZ1, PRP3, PRP5, PRP8, PRS1, PRS5, PRT1, PTC2, PTH2, PTK2, PUT3, PUT4, PWP1, PZF1, RAD18, RAD2, RAD9, RAS1, RAS2,
RAT1, RAX1, RBT5, RCK2, RCL1, REI1, RFA2, RIO2, RIX7, RLI1, RLM1, RLP24, RME1, RMS1, RNR1, ROD1, RPA12, RPA135, RPA190, RPA34, RPB8, RPC19, RPC40, RPC53, RPF1,
RPF2, RPG1A, RPL5, RPL6, RPL7, RPL82, RPO21, RPO41, RPS20, RPS7A, RRN11, RRN3, RRP15, RRP6, RRP8, RRP9, RRS1, RSM22, RVB2, SAC3, SAC7, SAS10, SCH9, SDA1, SEC18,
SEC3, SEC61, SEF1, SEN1, SEN2, SET2, SFL1, SFP1, SGD1, SIK1, SIM1, SIP5, SIR2, SKI3, SKI8, SLA1, SLN1, SMC4, SMF12, SMM1, SNF5, SNM1, SOF1, SPA2, SPB1,
SPB4, SPE1, SPE2, SPE3, SPO7, SPT10, SPT14, SPT20, SPT7, SRP40, SRR1, SSB1, SSF1, SSK1, SSN6, SSR1, SST2, SSZ1, STE13, STE3, STE50, SUI2, SUP35, SUV3, SVF1,
SWC4, SWE1, SWI1, TAF145, TBF1, TCC1, TCO89, TCP1, THG1, THS1, TIF11, TIF3, TIF34, TIF4631, TIM23, TIM50, TLO1, TMA19, TOP1, TRM12, TRM2, TRP4, TRR1, TRY2, TSR1,
UAP1, ULP1, ULP3, URA2, URA6, URA7, URK1, UTP13, UTP15, UTP18, UTP20, UTP21, UTP22, UTP4, UTP5, UTP8, UTP9, VID21, VPS16, VRP1, WAL1, WSC2, YAH1, YCG1, YCK2,
YKU80, YMX6, YPT31, YTA6, YTM1, ZCF10, ZCF11, ZCF14, ZCF15, ZCF21, ZCF25, ZCF30, ZCF32, ZPR1, ZUO1, tK(UUU)3

RNA-seq analysis - WT vs TF Deletion (indirect evidence; PMID 40183578). Strain SN250. Condition: Fe-starvation: Fe-depleted yeast nitrogen base (YNB) medium; cells seeded at OD600 = 0.001; grown 48 h at 30 degrees C, 200 RPM (12-13 doublings). Genes negatively regulated (2182):
AAT1, AAT21, AAT22, ABP1, ABP140, ABZ1, ACB1, ACF2, ACH1, ACO1, ACO2, ACP1, ACS1, ACS2, ACT1, ADE1, ADE6, ADH1, ADH5, ADK1, ADO1, AGT1, AGC1, AHA1, AHP2,
AKR1, ALD5, ALD6, ALG2, ALG5, ALG6, ALG9, ALI1, ALK6, ALK8, ALP1, ALT1, AMS1, ANT1, AOX2, APA2, APE2, APM1, APT1, AQY1, ARC15, ARC19, ARC35, ARC40, ARD,
ARE2, ARH2, ARL1, ARL3, ARO3, ARO4, ARO8, ARO9, ARP3, ARP4, ASG7, ATC1, ATF1, ATG1, ATG15, ATO1, ATO2, ATO6, ATP1, ATP16, ATP19, ATP2, ATP4, ATP5, ATP6,
ATX1, AVT4, AYR1, BAT21, BAT22, BBC1, BCR1, BCY1, BFR1, BIG1, BIO2, BLP1, BMH1, BMT6, BMT7, BRG1, BTA1, BUB3, BUD7, BUL4, C1_00020C_A, C1_00030C_A, C1_00090W_A, C1_00100C_A, C1_00160C_A,
C1_00200C_A, C1_00210C_A, C1_00270W_A, C1_00320W_A, C1_00420W_A, C1_00460W_A, C1_00510W_A, C1_00520W_A, C1_00530C_A, C1_00630W_A, C1_00760W_A, C1_00830W_A, C1_00860W_A, C1_00920W_A, C1_00970W_A, C1_01010W_A, TSC13, C1_01080W_A, C1_01090C_A, C1_01130W_A, GAC1, C1_01150C_A, C1_01180C_A, C1_01210W_A, C1_01220C_A,
C1_01250W_A, C1_01300W_A, C1_01510W_A, C1_01710W_A, C1_01910W_A, C1_01950C_A, C1_02020W_A, C1_02030C_A, C1_02040C_A, C1_02060W_A, C1_02100W_A, C1_02220C_A, C1_02270C_A, C1_02290C_A, C1_02410C_A, C1_02430C_A, C1_02440C_A, C1_02500W_A, C1_02650W_A, MNN43, C1_02770W_A, C1_02780W_A, C1_02830W_A, C1_02850W_A, C1_02950W_A,
C1_03120W_A, C1_03140W_A, C1_03260W_A, C1_03270W_A, C1_03330C_A, C1_03410W_A, SIP3, C1_03460C_A, C1_03510C_A, C1_03540C_A, C1_03600W_A, C1_03690W_A, C1_03750W_A, C1_03790C_A, C1_03870C_A, CIS308, IFD1, C1_04120C_A, C1_04280C_A, C1_04360C_A, C1_04370C_A, C1_04460C_A, C1_04470C_A, C1_04490W_A, C1_04580C_A,
C1_04600C_A, C1_04780C_A, C1_04790W_A, C1_04800C_A, C1_05120W_A, C1_05150C_A, C1_05160C_A, C1_05180C_A, C1_05370C_A, C1_05440C_A, C1_05480C_A, C1_05490C_A, C1_05550C_A, C1_05630C_A, C1_05670W_A, C1_05690C_A, C1_05830W_A, C1_05900W_A, C1_05920W_A, C1_05970W_A, C1_06000W_A, QCR10, C1_06070W_A, C1_06160W_A, C1_06200W_A,
C1_06620C_A, C1_06630W_A, C1_06640C_A, NAA20, C1_06660W_A, KIN28, C1_06720C_A, C1_06760C_A, C1_06770W_A, C1_06830W_A, C1_06840C_A, C1_06860W_A, C1_06970C_A, C1_06980C_A, C1_07010W_A, C1_07040C_A, RTT102, C1_07160C_A, C1_07220W_A, C1_07260C_A, C1_07360W_A, C1_07400C_A, C1_07440W_A, C1_07490C_A, C1_07560W_A,
C1_07590C_A, C1_07610C_A, C1_07780W_A, C1_07840W_A, C1_07860W_A, C1_07980C_A, C1_07990C_A, NUO4, C1_08080C_A, C1_08140W_A, C1_08350C_A, C1_08470W_A, C1_08490W_A, YPK1, C1_08610C_A, C1_08680C_A, C1_08780W_A, C1_08820C_A, C1_08830C_A, C1_08840W_A, C1_08970W_A, C1_09000W_A, C1_09040C_A, MNN47, C1_09210C_A,
C1_09220W_A, C1_09240C_A, C1_09320C_A, C1_09440W_A, C1_09500W_A, C1_09620C_A, RFA3, C1_09780C_A, C1_09840C_A, CUB1, C1_09940W_A, C1_09980C_A, HNV1, C1_10060C_A, C1_10090C_A, C1_10170W_A, C1_10190W_A, C1_10280C_A, C1_10310W_A, C1_10350C_A, C1_10360C_A, C1_10410W_A, GPC1, C1_10620W_A, C1_10630C_A,
